CA 074 methyl ester
Rattus norvegicus, Comparative Toxicogenomics Database, MeSH C400541

Interactions in context:
- CA 074 methyl ester inhibits the reaction [manganese chloride results in increased expression of BID protein] (PMID 28378122)
- CA 074 methyl ester inhibits the reaction [manganese chloride results in increased expression of BID protein modified form] (PMID 28378122)
- CA 074 methyl ester inhibits the reaction [manganese chloride results in increased cleavage of CASP3 protein] (PMID 28378122)
- CA 074 methyl ester inhibits the reaction [manganese chloride results in increased cleavage of CASP8 protein] (PMID 28378122)
- CA 074 methyl ester inhibits the reaction [manganese chloride results in increased cleavage of CASP9 protein] (PMID 28378122)
- CA 074 methyl ester inhibits the reaction [manganese chloride results in increased expression of FASLG protein] (PMID 28378122)

Effects on cell and tissue processes:
- CA 074 methyl ester inhibits the reaction [Methylmercury Compounds results in decreased cellular metabolic process], in Cerebral Cortex, Neurons, Cells, Cultured (PMID 34999165)
- CA 074 methyl ester inhibits the reaction [manganese chloride results in decreased positive regulation of mitochondrial membrane potential], in Astrocytes, Cell Line, Tumor (PMID 28378122)
- CA 074 methyl ester inhibits the reaction [manganese chloride results in increased positive regulation of release of cytochrome c from mitochondria], in Astrocytes, Cell Line, Tumor (PMID 28378122)
